Drug group: Glinide
KEGG drug group DG01735
Also called: Meglitinide; Short acting insulin secretagogues

Class:
Antidiabetic agent
DG01508  Sulfonylurea receptor agonist
DG02044  Hypoglycemic agent

Members:
D00594  Repaglinide (JAN/USP/INN)  <JP/US>
D01111  Nateglinide (JP18/USP/INN)  <JP/US>
D01854  Mitiglinide calcium hydrate (JP18)  <JP>
